MetaCyc pathway class: Phosphatidylserine Biosynthesis

ModelSEED biochemistry holds 25 reactions in this class.

Broader classes: Phospholipid Biosynthesis; Fatty Acid and Lipid Biosynthesis

Pathways whose reactions all fall in this class (3):
- phosphatidylethanolamine biosynthesis III (24 reactions)
- phosphatidylserine biosynthesis I (1 reactions)
- phosphatidylserine biosynthesis II (24 reactions)